Putative lipase ATG15 (ATG15, YCR068W, UniProt P25641); also called Autophagy-related protein 15, Cytoplasm to vacuole targeting protein 17

Organism: Saccharomyces cerevisiae S288C
EC: 3.1.1.3
Location: Endoplasmic reticulum membrane; Single-pass type II membrane protein. Golgi apparatus membrane; Single-pass type II membrane protein. Endosome, multivesicular body membrane; Single-pass type II membrane protein. Prevacuolar compartment membrane; Single-pa
General function: Involved in triglyceride lipase activity
Specific function: Essential for lysis of subvacuolar cytoplasm to vacuole targeted bodies and intravacuolar autophagic bodies. Involved in the lysis of intravacuolar multivesicular body (MVB) vesicles

Metabolites
Palmitic acid; myristic acid; TG(16:0/16:0/16:0); Trimyristin; 1,3-Dipalmitin; water

Gene Ontology
Function: catalytic activity; hydrolase activity; hydrolase activity, acting on ester bonds; carboxylesterase activity; triglyceride lipase activity
Process: metabolic process; primary metabolic process; lipid metabolic process

References
PMID 11085977, PMID 1574125, PMID 11566994, PMID 12499386, PMID 14562106